A compound

Properties:
Formula: C19H23N7O6
Exact mass: 445.1710
Mol weight: 445.43

Reactions:
Sarcosine + this compound + Electron-transferring flavoprotein <=> Glycine + 5,10-Methylenetetrahydrofolate + Reduced electron-transferring flavoprotein (R00611, EC 1.5.8.3)
this compound + NAD+ <=> Dihydrofolate + NADH + H+ (R00936, EC 1.5.1.3)
this compound + 2 NAD+ <=> Folate + 2 NADH + 2 H+ (R00937, EC 1.5.1.3)
this compound + NADP+ <=> Dihydrofolate + NADPH + H+ (R00939, EC 1.5.1.3)
this compound + 2 NADP+ <=> Folate + 2 NADPH + 2 H+ (R00940, EC 1.5.1.3)
10-Formyltetrahydrofolate + NADP+ + H2O <=> this compound + CO2 + NADPH + H+ (R00941, EC 1.5.1.6)
ATP + this compound + L-Glutamate <=> ADP + Orthophosphate + THF-L-glutamate (R00942, EC 6.3.2.17)
this compound + Formate + ATP <=> ADP + Orthophosphate + 10-Formyltetrahydrofolate (R00943, EC 6.3.4.3)
10-Formyltetrahydrofolate + H2O <=> Formate + this compound (R00944, EC 3.5.1.10)
5,10-Methylenetetrahydrofolate + Glycine + H2O <=> this compound + L-Serine (R00945, EC 2.1.2.1)
5-Methyltetrahydrofolate + L-Homocysteine <=> this compound + L-Methionine (R00946, EC 2.1.1.13)
Glycine + this compound + NAD+ <=> 5,10-Methylenetetrahydrofolate + Ammonia + CO2 + NADH + H+ (R01221, EC 1.4.1.27)
5,10-Methylenetetrahydrofolate + D-Alanine + H2O <=> this compound + 2-Methylserine (R01225, EC 2.1.2.7)
5,10-Methylenetetrahydrofolate + 3-Methyl-2-oxobutanoic acid + H2O <=> this compound + 2-Dehydropantoate (R01226, EC 2.1.2.11)
N,N-Dimethylglycine + this compound + Oxygen <=> Sarcosine + 5,10-Methylenetetrahydrofolate + Hydrogen peroxide (R01564, EC 1.5.3.10)
N,N-Dimethylglycine + this compound + Electron-transferring flavoprotein <=> Sarcosine + 5,10-Methylenetetrahydrofolate + Reduced electron-transferring flavoprotein (R01565, EC 1.5.8.4)
5,10-Methylenetetrahydrofolate + H2O + dCMP <=> this compound + 5-Hydroxymethyldeoxycytidylate (R01669, EC 2.1.2.8)
5-Formiminotetrahydrofolate + L-Glutamate <=> this compound + N-Formimino-L-glutamate (R02287, EC 2.1.2.5)
5-Methyltetrahydrofolate + Co(I) corrinoid protein + H+ <=> Methyl-Co(III) corrinoid protein + this compound (R02289, EC 2.1.1.258, 2.1.1.378)
Trimethylsulfonium + this compound <=> Dimethyl sulfide + 5-Methyltetrahydrofolate (R02573, EC 2.1.1.19)
5-Formiminotetrahydrofolate + Glycine <=> this compound + N-Formiminoglycine (R02729, EC 2.1.2.4)
Serotonin + 5-Methyltetrahydrofolate <=> 5-Methoxytryptamine + this compound (R02912, EC 2.1.1.-)
Folinic acid + L-Glutamate <=> this compound + N-Formyl-L-glutamate (R03189, EC 2.1.2.5)
5,10-Methylenetetrahydrofolate + tRNA containing uridine at position 54 + FADH2 <=> this compound + tRNA containing ribothymidine at position 54 + FAD (R03704, EC 2.1.1.74)
L-Methionyl-tRNA + 10-Formyltetrahydrofolate <=> this compound + N-Formylmethionyl-tRNA (R03940, EC 2.1.2.9)
[Protein]-S8-aminomethyldihydrolipoyllysine + this compound <=> Dihydrolipoylprotein + 5,10-Methylenetetrahydrofolate + Ammonia (R04125, EC 2.1.2.10)
THF-polyglutamate + (n-1) H2O <=> this compound + (n-1) L-Glutamate (R04242, EC 3.4.19.9)
10-Formyltetrahydrofolate + 5'-Phosphoribosylglycinamide <=> this compound + 5'-Phosphoribosyl-N-formylglycinamide (R04325, EC 2.1.2.2)
5'-Phosphoribosylglycinamide + 5,10-Methenyltetrahydrofolate + H2O <=> 5'-Phosphoribosyl-N-formylglycinamide + this compound (R04326, EC 2.1.2.2)
10-Formyltetrahydrofolate + 1-(5'-Phosphoribosyl)-5-amino-4-imidazolecarboxamide <=> this compound + 1-(5'-Phosphoribosyl)-5-formamido-4-imidazolecarboxamide (R04560, EC 2.1.2.3)
5,10-Methylenetetrahydrofolate + dUMP + NADPH + H+ <=> this compound + dTMP + NADP+ (R06613, EC 2.1.1.148)
10-Formyltetrahydrofolate + UDP-L-Ara4N <=> this compound + UDP-L-Ara4FN (R07660, EC 2.1.2.13)
tRNA containing 2-thiouridine + Glycine + Folinic acid + Reduced acceptor <=> tRNA containing 5-carboxymethylaminomethyl-2-thiouridine + this compound + Acceptor + H2O (R08701)
this compound + Formaldehyde <=> 5,10-Methylenetetrahydrofolate + H2O (R09093)
Syringic acid + this compound <=> 3-O-Methylgallate + 5-Methyltetrahydrofolate (R09270, EC 2.1.1.-)
3-O-Methylgallate + this compound <=> Gallate + 5-Methyltetrahydrofolate (R09271, EC 2.1.1.341)
Vanillate + this compound <=> 3,4-Dihydroxybenzoate + 5-Methyltetrahydrofolate (R10136, EC 2.1.1.341)
this compound + Acetyl-CoA <=> 5-Methyltetrahydrofolate + CoA + CO (R10243, EC 2.1.1.258, 2.3.1.169)
S,S-Dimethyl-beta-propiothetin + this compound <=> 3-(Methylthio)propanoate + 5-Methyltetrahydrofolate (R10333, EC 2.1.1.269)
Sesamin + this compound <=> (+)-Demethylpiperitol + 5,10-Methylenetetrahydrofolate (R11955, EC 2.1.5.1)
(+)-Demethylpiperitol + this compound <=> (+)-Didemethylpinoresinol + 5,10-Methylenetetrahydrofolate (R11956, EC 2.1.5.1)
5,10-Methylenetetrahydrofolate + tRNA containing uridine at position 54 + NADH + H+ <=> this compound + tRNA containing ribothymidine at position 54 + NAD+ (R12548, EC 2.1.1.74)
10-Formyltetrahydrofolate + GDP-4-amino-4,6-dideoxy-alpha-D-mannose <=> this compound + GDP-N-formyl-alpha-D-perosamine (R12790, EC 2.1.2.14)
Sarcosine + this compound + Oxygen <=> Glycine + 5,10-Methylenetetrahydrofolate + Hydrogen peroxide (R12967, EC 1.5.3.24)

Pathways:
Glycine, serine and threonine metabolism (map00260)
One carbon pool by folate (map00670)
Methane metabolism (map00680)
Carbon fixation pathways in prokaryotes (map00720)
Lipoic acid metabolism (map00785)
Folate biosynthesis (map00790)
Aminoacyl-tRNA biosynthesis (map00970)
Metabolic pathways (map01100)
Microbial metabolism in diverse environments (map01120)
Carbon metabolism (map01200)
Biosynthesis of cofactors (map01240)
Antifolate resistance (map01523)
Cobalamin transport and metabolism (map04980)
Folate transport and metabolism (map04981)

Modules:
Tetrahydrofolate biosynthesis, GTP => this compound (M00126)
C1-unit interconversion, prokaryotes (M00140)
C1-unit interconversion, eukaryotes (M00141)
Reductive acetyl-CoA pathway (Wood-Ljungdahl pathway) (M00377)
Glycine cleavage system (M00621)
Tetrahydrofolate biosynthesis, mediated by ribA and trpF, GTP => this compound (M00840)
Tetrahydrofolate biosynthesis, mediated by PTPS, GTP => this compound (M00841)

Networks:
Methionine metabolism (nt06030)
Glycine, serine and arginine metabolism (nt06033)
Folate metabolism (nt06038)

Classification:
Compounds with biological roles > Vitamins and cofactors > Cofactors > Coenzymes

The compound described above: Tetrahydrofolate
KEGG compound C00101
Also called: 5,6,7,8-Tetrahydrofolate; Tetrahydrofolic acid; THF; (6S)-Tetrahydrofolate; (6S)-Tetrahydrofolic acid; (6S)-THFA

Cross-references:
CAS: 135-16-0
PubChem: 3401
ChEBI: 15635 20506
KNApSAcK: C00007249
PDB-CCD: THG[PDBj]
J-GLOBAL: J184.393A
